Pathway figure: Novel clinical indenoisoquinoline topoisomerase I inhibitors: a twist around the camptothecins
Paper: Novel clinical indenoisoquinoline topoisomerase I inhibitors: a twist around the camptothecins. Yves Pommier, et al. Oncotarget. 2018 Dec 18;9(99):37286-37288. PMC6324668, F1
Automatic matches of the figure's words to Homo sapiens gene names (unchecked): TOP1, H2AX, TDP1, TP53, ATR, SLFN11
Automatic matches of the figure's words to Mus musculus gene names (unchecked): oh, Top1, H2ax, Tdp1, Atr

Caption: The chemical structures of the clinical indenoisoquinoline derivatives, LMP400, LMP776 and LMP744 are shown at the top left. The camptothecin derivatives are shown at the right. Camptothecins are active in the lactone form and are readily inactivated at physiological pH in the blood and tissues by E-ring hydrolysis to the ring-open carboxylate form, which is sequestered by albumin. Middle: both the indenoisoquinolines and camptothecins trap TOP1 cleavage complexes (TOP1cc) by binding at the enzyme-DNA interface. Trapped TOP1cc induce the rapid degradation of TOP1 by the ubiquitin proteasome pathway and engage the chromatin response by phosphorylation of histone H2AX (γH2AX). TOP1cc are excised by TDP1 (tyrosyl DNA phosphodiesterase) and the endonuclease XPF-ERCC1. The primary cytotoxic lesions in cancer cells result from collisions between the trapped TOP1cc and replication forks. These collisions are repaired by engaging HDR (homology directed repair) and activating ATR (Ataxia Telangiectasia related) kinase and PARP (poly[ADPribose]polymerase). Replication collisions also activate the cell death pathways by engaging p53 (TP53) and Schlafen 11 (SLFN11).
